Kinetic measurements of one enzymatic reaction
Mus musculus: carbonyl reductase (NADPH) (EC 1.1.1.184).
  - forward direction; rate law Michaelis-Menten; pH 7, 25 °C; concentration(NADPH) 0.0001 M, Vmax 4.55e-05 katal g^-1, Km(Acetone) 6.4e-05 M, Vmax/Km(Acetone) 0.7117 katal M^-1 g^-1

Reaction: Acetone + NADPH <-> NADP+ + 2-Propanol (SABIO-RK)